Zika virus NS5 inhibition of STAT2 signaling via ZSWIM8 (Human-Zika virus)
GO-CAM causal activity model. Organism: Homo sapiens, Zika virus.

Activities in causal order:
1. protein-macromolecule adaptor activity, enabled by Q32ZE1 [direct assay: PMID 39145933]
   input: STAT2 [PMID 39145933]; ZSWIM8 [PMID 35989311]
   occurs in: host cell cytoplasm [PMID 39145933]
   part of: symbiont-mediated suppression of host interferon-mediated signaling pathway [PMID 39145933]
   provides input for step 3 (ZSWIM8 ubiquitin-like ligase-substrate adaptor activity) [direct assay: PMID 39145933]
2. ubiquitin ligase complex scaffold activity, enabled by CUL3 [direct assay: PMID 23453970]
   input: ZSWIM8 [PMID 39145933]
   occurs in: cytoplasm [PMID 28395323]
   part of: ubiquitin-dependent protein catabolic process [PMID 27561354]
   directly positively regulates (+) step 3 (ZSWIM8 ubiquitin-like ligase-substrate adaptor activity) [direct assay: PMID 23453970]
3. ubiquitin-like ligase-substrate adaptor activity, enabled by ZSWIM8 [direct assay: PMID 33184234]
   input: STAT2 [PMID 39145933]
   occurs in: cytosol [GO_REF:0000024]
   part of: proteasome-mediated ubiquitin-dependent protein catabolic process (part of protein quality control for misfolded or incompletely synthesized proteins) [PMID 33184234]
   indirectly negatively regulates (-) step 4 (STAT2 DNA-binding transcription factor activity) [direct assay: PMID 33184234]
4. DNA-binding transcription factor activity, enabled by STAT2 [direct assay: PMID 31127039]
   occurs in: nucleus [PMID 23139419]
   part of: type I interferon-mediated signaling pathway [PMID 23391734]

Gene products: CUL3, Q32ZE1, STAT2, ZSWIM8